1-(9Z-octadecenoyl)-2-(7Z,10Z-hexadecadienoyl)-3-O-beta-D-galactosyl-sn-glycerol (cpd25028) in ModelSEED biochemistry

formula C43H76O10, charge 0, mass 752.0; SMILES CCCCC/C=C\C/C=C\CCCCCC(=O)O[C@H](COC(=O)CCCCCCC/C=C\CCCCCCCC)CO[C@@H]1O[C@H](CO)[C@H](O)[C@H](O)[C@H]1O; InChIKey SFKZPPODZMCLPE-NHGAJDLWSA-N

Synonyms: 1-18:1-2-16:2-monogalactosyldiacylglycerol; 18:1-16:2-MGDG

MetaCyc CPD-8077

Formed in:
- 1-(9Z-octadecenoyl)-2-(7Z-hexadecenoyl)-3-O-beta-D-galactosyl-sn-glycerol, <=> 2 H+ + 1-(9Z-octadecenoyl)-2-(7Z,10Z-hexadecadienoyl)-3-O-beta-D-galactosyl-sn-glycerol (rxn24777, EC 1.14.99.-)
- 1-(9Z-octadecenoyl)-2-(7Z,10Z-hexadecadienoyl)-3-O-beta-D-galactosyl-sn-glycerol [inside] <=> 1-(9Z-octadecenoyl)-2-(7Z,10Z-hexadecadienoyl)-3-O-beta-D-galactosyl-sn-glycerol [outside] (rxn32240)
- O2 + 2 H+ + 1-(9Z-octadecenoyl)-2-(7Z-hexadecenoyl)-3-O-beta-D-galactosyl-sn-glycerol, + 2 Reduced-ferredoxins <=> 2 H2O + 1-(9Z-octadecenoyl)-2-(7Z,10Z-hexadecadienoyl)-3-O-beta-D-galactosyl-sn-glycerol + 2 Oxidized-ferredoxins (rxn44177)
Consumed in:
- 1-(9Z-octadecenoyl)-2-(7Z,10Z-hexadecadienoyl)-3-O-beta-D-galactosyl-sn-glycerol <=> 2 H+ + 1-(9Z,12Z-octadecadienoyl)-2-(7Z,10Z-hexadecadienoyl)-3-O-beta-D-galactosyl-sn-glycerol (rxn24769, EC 1.14.99.-)
- 1-(9Z-octadecenoyl)-2-(7Z,10Z-hexadecadienoyl)-3-O-beta-D-galactosyl-sn-glycerol <=> 2 H+ + 1-(9Z-octadecenoyl)-2-(7Z,10Z,13Z-hexadecatrienoyl)-3-O-beta-D-galactosyl-sn-glycerol (rxn24779, EC 1.14.99.-)
- UDP-galactose + 3 H+ + 1-(9Z-octadecenoyl)-2-(7Z,10Z-hexadecadienoyl)-3-O-beta-D-galactosyl-sn-glycerol <=> UDP + 1-18:1-2-16:0-digalactosyldiacylglycerol (rxn38949, EC 2.4.1.241)
- UDP-galactose + H+ + 1-(9Z-octadecenoyl)-2-(7Z,10Z-hexadecadienoyl)-3-O-beta-D-galactosyl-sn-glycerol <=> UDP + 1-18:2-2-16:0-digalactosyldiacylglycerol (rxn38950, EC 2.4.1.241)
- UDP-galactose + 1-(9Z-octadecenoyl)-2-(7Z,10Z-hexadecadienoyl)-3-O-beta-D-galactosyl-sn-glycerol <=> UDP + H+ + 1-18:3-2-16:0-digalactosyldiacylglycerol (rxn38951, EC 2.4.1.241)
- UDP-galactose + H+ + 1-(9Z-octadecenoyl)-2-(7Z,10Z-hexadecadienoyl)-3-O-beta-D-galactosyl-sn-glycerol <=> UDP + 1-16:0-2-18:2-digalactosyldiacylglycerol (rxn38952, EC 2.4.1.241)
- UDP-galactose + 1-(9Z-octadecenoyl)-2-(7Z,10Z-hexadecadienoyl)-3-O-beta-D-galactosyl-sn-glycerol <=> UDP + H+ + 1-16:0-2-18:3-digalactosyldiacylglycerol (rxn38953, EC 2.4.1.241)
- O2 + 2 H+ + 1-(9Z-octadecenoyl)-2-(7Z,10Z-hexadecadienoyl)-3-O-beta-D-galactosyl-sn-glycerol + 2 Reduced-ferredoxins <=> 2 H2O + 1-(9Z-octadecenoyl)-2-(7Z,10Z,13Z-hexadecatrienoyl)-3-O-beta-D-galactosyl-sn-glycerol + 2 Oxidized-ferredoxins (rxn42352)
- O2 + 2 H+ + 1-(9Z-octadecenoyl)-2-(7Z,10Z-hexadecadienoyl)-3-O-beta-D-galactosyl-sn-glycerol + 2 Reduced-ferredoxins <=> 2 H2O + 1-(9Z,12Z-octadecadienoyl)-2-(7Z,10Z-hexadecadienoyl)-3-O-beta-D-galactosyl-sn-glycerol + 2 Oxidized-ferredoxins (rxn45657)